Reaction: S-Adenosyl-L-methionine + (E)-Glutaconate <-> Unknown + S-Adenosyl-L-homocysteine (SABIO-RK)
MetaNetX Reaction: MNXR172917

Also curated for: Saccharomyces cerevisiae EC 2.1.1.145 trans-aconitate 3-methyltransferase (PMID 11695919).